Possible Homo sapiens genes, matched automatically to the figure's text: SMO, GSK3B, APC, MTOR

Caption: Pathways associated with the signaling of BCSCs. Canonical activation of Hedgehog (Hh) signaling is initiated by the binding of the Hh ligand to PTCH1, which exits the primary cilium (PC), relieving SMO’s inhibition and resulting in SMO’s translocation into the PC. In the lack of HH ligands, PTCH1 inhibits SMO by disturbing its entry into the PC. GLI2 and GLI3 are sequestered in the cytoplasm by SUFU and phosphorylated by PKA, CK1, and GSK3β. GLI1 is fully degraded, while GLI3 and GLI2 undergo fragmentary proteasome degradation. This leads to the creation of GLI3/2R, which moves into the nucleus, resulting in the inhibition of the GLI target gene transcription. GLI2 and GLI3 processing is disturbed by active SMO, which initiates their dissociation from SUFU, and translocation of full-length, active GLI (GLIACT) into the nucleus, resulting in the activation of GLI target gene transcription. Cadherins modulate Wnt/β-catenin signaling. The level of free β-catenin in the cytoplasm directly affects the degree of β-catenin accumulation in the nucleus. Free β-catenin has a short half-life due to its phosphorylation by GSK3 and destruction upon binding to the adenomatous polyposis coli (APC) and Axin proteins. GSK3 activity is reduced by disheveled (DSH) when the Wnt growth factor binds to its surface receptor Frizzled (FZD). Notch signaling DSL (Delta/Serrate/Lag-1) ligands binding changes the conformation of the Notch receptor. The ADAM family arbitrates the first cleavage, which leads to the separation of the extracellular domain. A second cleavage then occurs inside the transmembrane domain and is catalyzed by the γ-secretase complex, which releases NICD for translocation to the nucleus. In the nucleus, NICD binds to the DNA-binding protein RBP-J, leading to Notch target genes’ transcription. CSL is a DNA-binding protein that recruits NICD to Notch target gene promoters. Schematic presentation of the PI3K/Akt/mTOR signaling pathway: Ligands bind to the receptor tyrosine kinases like Her2, which leads to conformational changes and activates PI3K. PI3K initiates activation of Akt by phosphorylation, which acts as a major activation source to further downstream signaling moieties involved in various cellular processes (mTOR)
Paper: Breast Cancer Stem Cells and Tumor Heterogeneity: Characteristics and Therapeutic Strategies. Aleksandra Romaniuk-Drapała, et al. Cancers (Basel). 2024 Jul;16(13). PMC11240630, F1
Pathway figure: Pathways associated with the signaling of BCSCs
